Hand-drawn picture of interactions among PD-L1, Met, and IL-10
Relationship between IL-10 and PD-L1 in esophageal carcinoma tissues and IL-10 down-regulates PD-L1 expression via Met signaling pathway. Qian Qian, et al. J Gastrointest Oncol. 2020 Apr;11(2):337-355. PMC7212106, F1

Hand-drawn picture of interactions among PD-L1, Met, and IL-10. (A) Met protein structure diagram: Met is formed by extracellular alpha chain, transmembrane beta chain via disulfide bond heterologous body. The Met receptor includes three functionally distinct domains. That is, the extracellular region, the transmembrane region, and the intracellular region. The intracellular zone includes 3 more functions: intracellular proximal membrane junction domain, a tyrosine kinase catalytic structure with tyrosine kinase activity domain, a C-terminal domain that interacts with a variety of downstream signaling molecules. (B) Dynamic interactions among PD-L1, Met, and IL-10. Over-expression of PD-L1 upregulates IL-10 expression in esophageal carcinoma and cells by positive feedback regulation. IL-10 down-regulates the expression level of PD-L1 in esophageal carcinoma by negative feedback regulation. (C) IL-10 acts on the HGF (hepatocyte growth factor)/Met signaling pathway, thereby affecting its downstream akt, MAPK signaling pathway, and then down-regulating PD-L1 expression.
